Cblif
Organism: Mus musculus
Protein name: Cobalamin binding intrinsic factor

Receptors in cell-cell communication lists:
- Cubn (Cubilin): listed by ConnectomeDB2025; inferred from the human pair; PMID 9572993